Causal activity model. Organism: Danio rerio.

1. activity of vit [mutant phenotype: PMID 27033669]
   is causally upstream of or within visual perception [mutant phenotype: PMID 27033669]

Gene products: vit

Model: ZDB-PUB-17120516